One subsystem of OptFlux repository model iVW583, a genome-scale metabolic model of an organism that the file does not name: 51 reactions and 48 genes.

1. phosphoglycerate dehydrogenase, EC 1.1.1.95
   3PG + NAD -> NADH + PHP  (cytoplasm)
   Genes: Contig1606.orf2

2. phosphoserine transaminase, EC 2.6.1.52
   GLU + PHP -> 3PSER + AKG  (cytoplasm)
   Genes: Contig2000.orf9

3. phosphoserine phosphatase, EC 3.1.3.3
   3PSER -> PI + SER  (cytoplasm)
   Genes: Contig1800.orf9

4. glycine hydroxymethyltransferase, EC 2.1.2.1
   SER + THF <-> GLY + METTHF  (cytoplasm)
   Genes: Contig1941.orf1

5. glycine dehydrogenase, EC 1.4.4.2
   GLY + LIPOYLPROTEIN -> CO2 + SAP  (cytoplasm)
   Genes: Contig1392.orf1

6. aminomethyltransferase, EC 2.1.2.10
   SAP + THF -> DHLIPOYLPROTEIN + METTHF + NH3  (cytoplasm)
   Genes: Contig1941.orf7

7. dihydrolipoyl dehydrogenase, EC 1.8.1.4
   DHLIPOYLPROTEIN + NAD -> LIPOYLPROTEIN + NADH  (cytoplasm)
   Genes: Contig1022.orf2

8. glycine dehydrogenase, EC 1.4.4.2
   GLY + LIPOYLPROTEIN -> CO2 + SAP  (cytoplasm)
   Genes: Contig2039.orf8

9. aminomethyltransferase, EC 2.1.2.10
   SAP + THF -> DHLIPOYLPROTEIN + METTHF + NH3  (cytoplasm)
   Genes: Contig2039.orf9

10. dihydrolipoyl dehydrogenase, EC 1.8.1.4
   DHLIPOYLPROTEIN + NAD -> LIPOYLPROTEIN + NADH  (cytoplasm)
   Genes: Contig1416.orf2

11. dihydrolipoyl dehydrogenase, EC 1.8.1.4
   DHLIPOYLPROTEIN + NAD -> LIPOYLPROTEIN + NADH  (cytoplasm)
   Genes: Contig1748.orf5

12. dihydrolipoyl dehydrogenase, EC 1.8.1.4
   DHLIPOYLPROTEIN + NAD -> LIPOYLPROTEIN + NADH  (cytoplasm)
   Genes: Contig2121.orf17

13. glycine hydroxymethyltransferase, EC 2.1.2.1
   SER + THF <-> GLY + METTHF  (cytoplasm)
   Genes: Contig2039.orf11

14. glycine hydroxymethyltransferase, EC 2.1.2.1
   SER + THF <-> GLY + METTHF  (cytoplasm)
   Genes: Contig2115.orf17

15. threonine aldolase, EC 4.1.2.5
   THR <-> ACAL + GLY  (cytoplasm)
   Genes: Contig1912.orf9

16. methylenetetrahydrofolate dehydrogenase (NADP), EC 1.5.1.5
   METTHF + NADP <-> METHF + NADPH  (cytoplasm)
   Genes: G_0016

17. methenyltetrahydrofolate cyclohydrolase, EC 3.5.4.9
   FTHF <-> METHF  (cytoplasm)
   Genes: G_0015

18. cystathionine beta-synthase, EC 4.2.1.22
   HCYS + SER -> LLCT  (cytoplasm)
   Genes: Contig2006.orf13

19. L-serine ammonia-lyase, EC 4.3.1.19
   SER -> NH3 + PYR  (cytoplasm)
   Genes: Contig1307.orf1

20. L-serine ammonia-lyase, EC 4.3.1.19
   SER -> NH3 + PYR  (cytoplasm)
   Genes: Contig2006.orf7

21. L-serine ammonia-lyase, EC 4.3.1.19
   SER -> NH3 + PYR  (cytoplasm)
   Genes: Contig2039.orf13

22. L-serine ammonia-lyase, EC 4.3.1.19
   SER -> NH3 + PYR  (cytoplasm)
   Genes: Contig2062.orf2

23. betaine-aldehyde dehydrogenase, EC 1.2.1.8
   BETAINEALDEHYDE + NAD -> BETAINE + NADH  (cytoplasm)
   Genes: Contig1418.orf2

24. betaine-aldehyde dehydrogenase, EC 1.2.1.8
   BETAINEALDEHYDE + NAD -> BETAINE + NADH  (cytoplasm)
   Genes: Contig1569.orf2

25. betaine-aldehyde dehydrogenase, EC 1.2.1.8
   BETAINEALDEHYDE + NAD -> BETAINE + NADH  (cytoplasm)
   Genes: Contig1695.orf2

26. betaine-aldehyde dehydrogenase, EC 1.2.1.8
   BETAINEALDEHYDE + NAD -> BETAINE + NADH  (cytoplasm)
   Genes: Contig2139.orf34

27. betaine-aldehyde dehydrogenase, EC 1.2.1.8
   BETAINEALDEHYDE + NAD -> BETAINE + NADH  (cytoplasm)
   Genes: Contig598.orf2

28. betaine-aldehyde dehydrogenase, EC 1.2.1.8
   BETAINEALDEHYDE + NAD -> BETAINE + NADH  (cytoplasm)
   Genes: Contig1008.orf2

29. betaine-aldehyde dehydrogenase, EC 1.2.1.8
   BETAINEALDEHYDE + NAD -> BETAINE + NADH  (cytoplasm)
   Genes: Contig1562.orf2

30. betaine-aldehyde dehydrogenase, EC 1.2.1.8
   BETAINEALDEHYDE + NAD -> BETAINE + NADH  (cytoplasm)
   Genes: Contig1737.orf2

31. betaine-aldehyde dehydrogenase, EC 1.2.1.8
   BETAINEALDEHYDE + NAD -> BETAINE + NADH  (cytoplasm)
   Genes: Contig1791.orf7

32. betaine-aldehyde dehydrogenase, EC 1.2.1.8
   BETAINEALDEHYDE + NAD -> BETAINE + NADH  (cytoplasm)
   Genes: Contig1819.orf2

33. betaine-aldehyde dehydrogenase, EC 1.2.1.8
   BETAINEALDEHYDE + NAD -> BETAINE + NADH  (cytoplasm)
   Genes: Contig1888.orf3

34. betaine-aldehyde dehydrogenase, EC 1.2.1.8
   BETAINEALDEHYDE + NAD -> BETAINE + NADH  (cytoplasm)
   Genes: Contig1987.orf2

35. betaine-aldehyde dehydrogenase, EC 1.2.1.8
   BETAINEALDEHYDE + NAD -> BETAINE + NADH  (cytoplasm)
   Genes: Contig2064.orf6

36. sarcosine oxidase, EC 1.5.3.1
   O2 + SACO -> FALD + GLY + H2O2  (cytoplasm)
   Genes: Contig1500.orf1

37. sarcosine oxidase, EC 1.5.3.1
   O2 + SACO -> FALD + GLY + H2O2  (cytoplasm)
   Genes: Contig1941.orf2

38. aspartate kinase, EC 2.7.2.4
   ASP + ATP -> ADP + BASP  (cytoplasm)
   Genes: Contig2054.orf12

39. aspartate-semialdehyde dehydrogenase, EC 1.2.1.11
   BASP + NADPH -> ASPSA + NADP + PI  (cytoplasm)
   Genes: Contig2054.orf13

40. homoserine dehydrogenase, EC 1.1.1.3
   ASPSA + NADPH -> HSER + NADP  (cytoplasm)
   Genes: Contig356.orf1

41. homoserine kinase, EC 2.7.1.39
   ATP + HSER -> ADP + PHSER  (cytoplasm)
   Genes: G_0014

42. threonine synthase, EC 4.2.3.1
   PHSER -> PI + THR  (cytoplasm)
   Genes: Contig1811.orf1

43. L-threonine 3-dehydrogenase, EC 1.1.1.103
   NAD + THR -> LAACAC + NADH  (cytoplasm)
   Genes: Contig2087.orf6

44. L-serine ammonia-lyase, EC 4.3.1.19
   THR -> NH3 + OBUT  (cytoplasm)
   Genes: Contig1307.orf1

45. L-serine ammonia-lyase, EC 4.3.1.19
   THR -> NH3 + OBUT  (cytoplasm)
   Genes: Contig2006.orf7

46. L-serine ammonia-lyase, EC 4.3.1.19
   THR -> NH3 + OBUT  (cytoplasm)
   Genes: Contig2062.orf2

47. ribose-5-phosphate isomerase, EC 5.3.1.6
   RL5P <-> R5P  (cytoplasm)
   Genes: Contig2037.orf1

48. alkaline phosphatase, EC 3.1.3.1
   AHTD -> DHP + 3 PI  (cytoplasm)
   Genes: Contig797.orf3

49. aminodeoxychorismate synthase, EC 6.3.5.8
   CHOR + GLN -> ADCHOR + GLU  (cytoplasm)
   Genes: Contig2119.orf4

50. tetrahydrofolate synthase, dihydrofolate synthase, EC 6.3.2.17, 6.3.2.12
   ATP + DHPT + GLU -> ADP + DHF + PI  (cytoplasm)
   Genes: G_0017

51. aminodeoxychorismate lyase, EC 4.1.3.38
   ADCHOR -> PABA + PYR  (cytoplasm)
   Genes: G_0018

Genes: Contig2087.orf6, Contig356.orf1, Contig1606.orf2, Contig2054.orf13, Contig1418.orf2, Contig1569.orf2, Contig1695.orf2, Contig2139.orf34, Contig598.orf2, Contig1008.orf2, Contig1562.orf2, Contig1737.orf2, Contig1791.orf7, Contig1819.orf2, Contig1888.orf3, Contig1987.orf2, Contig2064.orf6, Contig1392.orf1, Contig2039.orf8, Contig1500.orf1, Contig1941.orf2, Contig1022.orf2, Contig1416.orf2, Contig1748.orf5, Contig2121.orf17, Contig1941.orf1, Contig2039.orf11, Contig2115.orf17, Contig1941.orf7, Contig2039.orf9, Contig2000.orf9, Contig2054.orf12, Contig1800.orf9, Contig1912.orf9, Contig2006.orf13, Contig1307.orf1, Contig2006.orf7, Contig2039.orf13, Contig2062.orf2, G_0014, Contig1811.orf1, G_0015, G_0016, Contig2037.orf1, G_0017, Contig797.orf3, Contig2119.orf4, G_0018

Subsystem: Glycine, serine and threonine metabolism